# [amino-group carrier protein]-5-phospho-L-glutamate reductase
EC 1.2.1.106
Class: Oxidoreductases > Acting on the aldehyde or oxo group of donors > With NAD+ or NADP+ as acceptor
Systematic name: [amino-group carrier protein]-C-terminal-gamma-(L-glutamate 5-semialdehyde-2-yl)-L-glutamate:NADP+ 5-oxidoreductase (phosphorylating)
Also called: lysY (gene name)

## Reaction
- an [amino-group carrier protein]-C-terminal-gamma-(L-glutamate 5-semialdehyde-2-yl)-L-glutamate + phosphate + NADP+ = an [amino-group carrier protein]-C-terminal-gamma-(5-phospho-L-glutamyl)-L-glutamate + NADPH + H+

## Reactions in KEGG
- LysW-L-glutamyl 5-phosphate + NADPH + H+ <=> LysW-L-glutamate 5-semialdehyde + NADP+ + Orthophosphate (R10931)

## Substrates
- [amino-group carrier protein]-C-terminal-gamma-(L-glutamate 5-semialdehyde-2-yl)-L-glutamate; phosphate; NADP+

## Products
- [amino-group carrier protein]-C-terminal-gamma-(5-phospho-L-glutamyl)-L-glutamate; NADPH; H+

## Pathways
- Arginine biosynthesis (map00220)
- Metabolic pathways (map01100)

## Comment
- The enzyme participates in an L-arginine biosynthesis pathway in certain species of archaea and bacteria. In some organisms the enzyme is bifunctional and also catalyses the activity of EC 1.2.1.103, [amino-group carrier protein]-6-phospho-L-2-aminoadipate reductase.

## Orthologs
- [amino group carrier protein]-6-phospho-L-2-aminoadipate/5-phospho-L-glutamate reductase (lysY, argC, K05829)

## History
- EC 1.2.1.106 created 2021

## References
- Ouchi T et al. Lysine and arginine biosyntheses mediated by a common carrier protein in Sulfolobus. Nat Chem Biol 9:277-83 (2013) PMID:23434852
- Yoshida A et al. Lysine Biosynthesis of Thermococcus kodakarensis with the Capacity to Function as an Ornithine Biosynthetic System. J Biol Chem 291:21630-21643 (2016) PMID:27566549
